MNXR96861: Xenobiotic transport

Reaction: coumarin (MNXM2111) [side 1] = coumarin (MNXM2111) [side 2]
Mass and charge balanced. Transport between compartments.

The same reaction in each source database:
- BiGG COUMARINte (Xenobiotic transport): Coumarin; 2H-1-Benzopyran-2-one [cytosol] = Coumarin; 2H-1-Benzopyran-2-one [extracellular]
- BiGG EX_coumarin_e (Coumarin exchange): Coumarin; 2H-1-Benzopyran-2-one [model boundary] = Coumarin; 2H-1-Benzopyran-2-one [extracellular]
- VMH COUMARINte: coumarin [extracellular] => coumarin [cytosol]
